b3galnt2 (ZFIN:ZDB-GENE-050522-358)
Organism: Danio rerio
Type: Gene Ontology causal activity model

Annotated activities:
- b3galnt2 acts causally upstream of or within muscle cell development [PMID 23453667]
- b3galnt2 acts causally upstream of or within glycoprotein biosynthetic process [PMID 23453667]